Working models of cellular pathways giving rise to phrenic motor facilitation following AIH
Hypoxia-induced phrenic long-term facilitation: emergent properties. Michael J. Devinney, et al. Ann N Y Acad Sci. ;1279:10.1111/nyas.12085. PMC3880582, F2

Working models of cellular pathways giving rise to phrenic motor facilitation following AIH. A:The “Q pathway” is initiated by activation of the Gq-protein coupled 5-HT2 receptor, leading to protein kinase C (PKC) activation and new synthesis of brain-derived neurotrophic factor (BDNF). BDNF then activates its high affinity receptor, TrkB. TrkB activation phosphorylates extracellular signal-related kinase (ERK) MAP kinase, which facilitates inputs to phrenic motor neurons by an unknown mechanism (possibly glutamate receptor trafficking). The Q pathway is regulated by protein phosphatases 2A and/or 5, which can inhibit PKC activation. NADPH oxidase-induced ROS formation inhibits these phosphatases, enabling pLTF expression. Thus, NADPH oxidase and PP2A/5 constitute a "regulatory cassette" for pLTF. B: The “S pathway” is induced by the Gs-protein coupled adenosine 2A (A2A) receptor, subsequently activating protein kinase A (PKA). PKA stimulates new synthesis of an immature TrkB isoform, which auto-activates and phosphorylates and activates Akt. Subsequent to Akt activation, synaptic inputs to phrenic motor neurons are facilitated by an unknown mechanism.

Candidate Homo sapiens genes, from OCR of the figure and alias matching: EIF2AK3, BDNF, BDNF-AS, GNAQ, GNA11, GNA14, GNA15, PRRT2, PRKCA, PRKCB, PRKCD, PRKCE, PRKCG, PRKCH, PRKCI, PRKCQ, PRKCZ, PRKD3, PPP5C, TFPI2, IGKV2D-29, PRKAR1A, PRKAR1B, PRKAR2A, PRKAR2B, PRKACA, PRKACB, PRKACG
